GMP biosynthesis in Thermoplasma volcanium (strain ATCC 51530 / DSM 4299 / JCM 9571 / NBRC 15438 / GSS1)

Class: Purine metabolism

Sub-pathway: GMP from XMP (L-Gln route)
Step 1 of 1: GMP synthase [glutamine-hydrolyzing] subunit A, gene guaAA (TV1112), UniProt Q979P8, EC 6.3.5.2
  XMP + L-glutamine + ATP + H2O = GMP + L-glutamate + AMP + diphosphate + 2 H(+) [RHEA:11680]
  Function: Catalyzes the synthesis of GMP from XMP.
  Evidence for the pathway: by sequence model
Step 1 of 1: GMP synthase [glutamine-hydrolyzing] subunit B, gene guaAB (TV0296), UniProt Q97C09, EC 6.3.5.2
  XMP + L-glutamine + ATP + H2O = GMP + L-glutamate + AMP + diphosphate + 2 H(+) [RHEA:11680]
  Function: Catalyzes the synthesis of GMP from XMP.
